ST3GAL2, ST3 beta-galactoside alpha-2,3-sialyltransferase 2 (Homo sapiens)

Lipid-related gene in the LIPID MAPS Proteome Database (LMP002419). Gene ID 6483. UniProt Q16842.

Synonyms: Gal-NAc6S; SIAT4B; ST3GALII; ST3GalA.2
Map Location: 16q22.1
Summary: The protein encoded by this gene is a type II membrane protein that catalyzes the transfer of sialic acid from CMP-sialic acid to galactose-containing substrates. The encoded protein is normally found in the Golgi but can be proteolytically processed to a soluble form. This protein, which is a member of glycosyltransferase family 29, can use the same acceptor substrates as does sialyltransferase 4A. [provided by RefSeq, Jul 2008]
KEGG pathways: Glycosaminoglycan biosynthesis - keratan sulfate; Mucin type O-Glycan biosynthesis
Reactome pathways: Keratan sulfate biosynthesis; Sialic acid metabolism
GO function: sialyltransferase activity (IEA)
GO process: protein glycosylation (IEA)
GO component: integral component of Golgi membrane (IEA)
Domains: Glycosyl transferase, family 29; Sialyltransferase